Reaction: S-adenosyl-L-homocysteine (MNXM1102167) + (E)-2-(methoxycarbonylmethyl)but-2-enedioate (MNXM1368170) = S-adenosyl-L-methionine (MNXM1363767) + trans-aconitate (MNXM728255)
Mass and charge balanced.

The same reaction in each source database:
- KEGG: S-Adenosyl-L-methionine + trans-Aconitate <=> S-Adenosyl-L-homocysteine + (E)-2-(Methoxycarbonylmethyl)butenedioate
- MetaCyc: S-adenosyl-L-methionine + trans-aconitate => (E)-2-(methoxycarbonylmethyl)butenedioate + S-adenosyl-L-homocysteine
- Rhea: trans-aconitate + S-adenosyl-L-methionine = (E)-2-(methoxycarbonylmethyl)but-2-enedioate + S-adenosyl-L-homocysteine
- ModelSEED: S-Adenosyl-L-methionine + trans-Aconitate = S-Adenosyl-homocysteine + (E)-2-(Methoxycarbonylmethyl)butenedioate

Names: S-adenosyl-L-methionine:(E)-prop-1-ene-1,2,3-tricarboxylate 3'-O-methyltransferase; 3'-O-methyltransferase; R05764; S-adenosyl-L-methionine:(E)-prop-1-ene-1,2,3-tricarboxylate; trans-aconitate 3-methyltransferase
EC numbers: 2.1.1.145 (trans-aconitate 3-methyltransferase)
Source identifiers: KEGG R05764, MetaCyc 2.1.1.145-RXN, Rhea 22200, ModelSEED rxn04017
MetaNetX MNXR195881
